Reactions and enzymes of one metabolic pathway
- bacterial sulfide:quinone reductase (EC 1.8.5.4): hydrogen sulfide + electron-transfer quinone = polysulfide + electron-transfer quinol
   note: natural substrates, generic, polymer
   ids: MetaCyc R17-RXN
Gene names in square brackets are Swiss-Prot proteins with that EC number.

Pathway: sulfide oxidation I (to sulfur globules) (MetaCyc pathway; reactions matched in BKMS-react)